STXBP2 (Homo sapiens): relations recorded in Comparative Toxicogenomics Database

STXBP2 is affected by 2,3,7,8-tetrachlorodibenzodioxine [PMID 19770486, 20106945, 21632981]; Aflatoxin B2 alpha [PMID 30157460]; N(alpha)-methyl-L-tryptophan [PMID 31054353]; N-methyl-4-phenylpyridinium [PMID 24810058]; acrolein [PMID 32699268]; all-trans-retinoic acid [PMID 16054129, 17218384]; alpha-pinene [PMID 32699268]; amiodarone [PMID 19774075]; aristolochic acid A [PMID 33212167]; benzo[a]pyrene [PMID 27901495]; butan-1-ol [PMID 29432896]; carmustine [PMID 15980968]; gold molecular entity [PMID 34973136]; ivermectin [PMID 32959892]; methylarsonous acid [PMID 24625837]; nickel sulfate [PMID 22714537]; ozone [PMID 32699268, 35430440]; sulindac [PMID 11906190]; sunitinib [PMID 31533062]; valproic acid [PMID 29154799]; volatile organic compound [PMID 32699268].